Organism: Homo sapiens

Subunits:
Coagulation factor X (F10, UniProt P00742), EC 3.4.21.6. Factor Xa is a vitamin K-dependent glycoprotein that converts prothrombin to thrombin in the presence of factor Va, calcium and phospholipid during blood clotting
Tissue factor (F3, UniProt P13726)
Coagulation factor VII (F7, UniProt P08709), EC 3.4.21.21. Initiates the extrinsic pathway of blood coagulation. Serine protease that circulates in the blood in a zymogen form. Factor VII is converted to factor VIIa by factor Xa, factor XIIa, factor IXa, or thrombin by minor proteolysis. In the presence of tissue factor and calcium ions, factor VIIa then converts factor X to factor Xa by limited proteolysis. Factor VIIa will also convert factor IX to factor IXa in the presence of tissue factor and calcium
Tissue factor pathway inhibitor (TFPI, UniProt P10646). Inhibits factor X (X(a)) directly and, in a Xa-dependent way, inhibits VIIa/tissue factor activity, presumably by forming a quaternary Xa/LACI/VIIa/TF complex. It possesses an antithrombotic action and also the ability to associate with lipoproteins in plasma.

Enzyme or complex: TF-FVIIa-FXa-TFPI complex